SFG1 (SGD:S000005842)
Organism: Saccharomyces cerevisiae S288C
Type: Gene Ontology causal activity model

Annotated activities:
- SFG1 acts in mitotic cell cycle [PMID 19033152]
- SFG1 acts in pseudohyphal growth [PMID 16289536]
- SFG1 has no recorded molecular function [GO_REF:0000015]
Other statements:
- SFG1 (located in cytoplasm) [PMID 14562095]
- SFG1 (located in nucleus) [PMID 14562095]